SERPING1 (serpin peptidase inhibitor, clade G (C1 inhibitor), member 1)
Signalling relations curated in SPIKE. Organism: Homo sapiens.

Downstream: SERPING1 inhibits (-) C1S. Extracted automatically from Kegg XML filespath:hsa04610